A biosynthetic gene cluster
Organism: Xylaria sp. 218_066 (NCBI taxon 2784450)
Biosynthetic class: NRPS, Type I
Locus: JADKYC010000066.1, positions 16116-83405. Evidence linking the locus to the compound: Enzymatic assays
Annotation: completeness unknown, quality questionable, entry retired (Missing gene annotations).

References: PMID 35385664, doi:10.1021/acs.jnatprod.1c01108

This cluster makes xylaroamide A (MIBiG BGC0002664).

Compounds
- xylaroamide A